Butanoate Metabolism in Thermotoga maritima MSB8
Subsystem of iLJ478, a genome-scale metabolic model of Thermotoga maritima MSB8. It holds 2 reactions and 3 genes.

1. Butyrate kinase (BUTKr), EC 2.7.2.7
   ATP + Butyrate (n-C4:0) -> ADP + Butanoyl phosphate  (cytosol)
   Genes: TM1754 or TM1756

2. Phosphate butyryltransferase (PBUTT), EC 2.3.1.19
   Butanoyl-CoA + Phosphate <-> Butanoyl phosphate + CoA  (cytosol)
   Genes: TM1755